3-methylquinoline
Homo sapiens, Comparative Toxicogenomics Database, MeSH C081194

3-methylquinoline results in decreased activity of protein:
- CYP1A2 (PMID 15916432)

3-methylquinoline results in increased activity of protein:
- ESR1 (PMID 30896932)

Interactions in context:
- 3-methylquinoline inhibits the reaction [Estradiol binds to ESR1 protein] (PMID 30896932)
- Hydralazine inhibits the reaction [3-methylquinoline results in increased activity of ESR1 protein] (PMID 30896932)

Effects on cell and tissue processes:
- 3-methylquinoline results in increased positive regulation of intracellular estrogen receptor signaling pathway, in Cell Line, Tumor (PMID 30896932)
- Hydralazine inhibits the reaction [3-methylquinoline results in increased positive regulation of intracellular estrogen receptor signaling pathway], in Cell Line, Tumor (PMID 30896932)
